Text mining of the figure suggests these Homo sapiens genes: FGFR1, SAMD9L, FGFR2, FGFR3, BTK
Text mining of the figure suggests these Mus musculus genes: Fgfr1, Fgfr2, Fgfr3, Btk, oh, sar

Caption: (A) Structure optimization of FIIN-1. H-bonds are indicated by blue hashed lines. Hydrophobic interactions are outlined by hashed brown arc (PDB: 5B7V). The covalent bond-forming Michael acceptor carbon of the acrylamide is indicated by red arrow. (B) Discovery of irreversible inhibitors bearing novel pyrrolopyrimidine scaffold. (C) Discovery of 2H-pyrazolo [3,4-d]pyrimidine derivatives. Hydrophobic interaction region is outlined by hashed brown arc. Covalent binding region is highlighted by dashed red arc. (D) Covalent FGFR inhibitors bearing pyrazolo [3,4-d]pyridazinone.
Paper: Signaling Pathway and Small-Molecule Drug Discovery of FGFR: A Comprehensive Review. Jia Zheng, et al. Front Chem. 2022;10:860985. PMC9046545, F10
Pathway figure: Signaling Pathway and Small-Molecule Drug Discovery of FGFR: A Comprehensive Review
